HAS2 (hyaluronan synthase 2)
Signalling relations curated in SPIKE. Organism: Homo sapiens.

- Upstream: SP3 activates (+) HAS2 by transcription regulation [Monslow 2006, PMID 16603733]
- Upstream: SP1 activates (+) HAS2 by transcription regulation [Monslow 2006, PMID 16603733]
- Upstream: RARG activates (+) HAS2 by transcription regulation [Saavalainen 2005, PMID 15722343]